Curated chemical-gene interactions, Comparative Toxicogenomics Database
Organism: Cyprinus carpio

Interactions in context:
- the compound inhibits the reaction [Zymosan results in increased expression of MMP9 protein] (PMID 18557954)

Compound: N-(2(R)-2-(hydroxamidocarbonylmethyl)-4-methylpentanoyl)-L-tryptophan methylamide (MeSH C078131)
